Protective or pathogenic roles of innate lymphoid cells (ILCs) in liver diseases
The Role of Innate Lymphoid Cells in Immune-Mediated Liver Diseases. Meifang Liu, et al. Front Immunol. 2017;8:695. PMC5468686, F2

The protective or pathogenic roles of innate lymphoid cells (ILCs) in liver diseases. The hepatic ILC subsets are involved in the immune regulation of liver diseases (viral hepatitis, mechanical liver injury, and fibrosis). ① In hepatic adenovirus (Ad) or HCV infection, hepatic ILC1s play an important role in maintaining liver tolerance. Hepatic viral infection increases NKG2A expression on ILC1s, and NKG2A signaling in ILC1s inhibits CXCL9 expression, which is required for the accumulation of IFN-γ+CD49b+ NK cells (cNK cells). This, in turn, results in the loss of IFN-γ production, which is crucial for the enhanced priming of CD8+ T cells. ② Hepatic ILC1s and cNKs contribute to liver regeneration. cNK cells and ILC1s produce a high level of IL-22 in response to elevated adenosine triphosphate (ATP) and IL-23 in an ATP receptor P2X1 (P2-type nucleotide receptors)-dependent manner; IL-22 promotes hepatocyte growth via activation of the STAT3 pathway. ③ Hepatic cNK or ILC1s limit liver fibrosis. The inflammatory cytokine TNFα increases expression of TNF-related apoptosis-inducing ligand (TRAIL) on cNK cells, and then enhances cNK cell-mediated hepatic stellate cell (HSC) killing. The high expression of TRAIL may lead to hepatic ILC1s having similar effects to the killing of activated HSC, thus limiting liver fibrosis. ④ In Ad-induced liver inflammation, ILC2s exhibit a hepatoprotective role. The expression of IL-33 and its receptor ST2 in the liver are increased, and the ILC2s expand in response to IL-33 and limit liver injury by suppressing TNFα production in hepatic T cells and macrophages. ⑤ In Con A-induced hepatitis, hepatic ILC2s are activated and expanded in response to IL-33, further amplifying inflammatory immune responses via IL-5-mediated recruitment of eosinophils. The inflammatory activity of ILC2s might be regulated by IL-33-expanded CD4+Foxp3+regulatory T cells (Treg). ⑥ In CCl4-or thioacetamide (TAA)-induced chronic hepatocellular stress, IL-33 activates ILC2s, producing IL-13, leading to HSC activation through IL-13Rα1- and STAT6-dependent signaling. ⑦ Hepatitis B virus infection induces IL-23 production by antigen-presenting cells, and the increased IL-23 contribute to liver damage via IL-17 production, possibly by activating the IL-23 receptor-expressing ILC3s. ⑧ In CCl4-induced acute hepatitis, the IL-22-producing ILC3s inhibit liver injury via IL-22 production. ⑨ In the pathogenesis of hepatic ischemia reperfusion injury (IRI), RORγt-expressing NKp46+ cells are capable of ameliorating hepatic IRI in an IL-22-dependent manner.

Automatic matches of the figure's words to Homo sapiens gene names (unchecked): CXCL9, IL33, ST2, FOXP3, STAT6, IL13RA1, APC, IL23R, STAT3
